# mucrolysin
EC 3.4.24.54
Class: Hydrolases > Acting on peptide bonds (peptidases) > Metalloendopeptidases
Also called: Trimeresurus metalloendopeptidase A; mucrotoxin A

Reaction:
  Cleavage of Ser9!His, His10!Leu, Ala14!Leu, Leu15!Tyr and Tyr16!Leu bonds in insulin B chain

Comment:
  A 94 kDa hemorrhagic and fibrinogenolytic endopeptidase from the Chinese habu snake (Trimeresurus mucrosquamatus) venom. In peptidase family M12 (astacin family)

History:
  EC 3.4.24.54 created 1992

References:
  Sugihara H et al. Purification and properties of a lethal, hemorrhagic protein, "Mucrotoxin A", from the venom of the Chinese habu snake (Trimeresurus mucrosquamatus). Toxicon 21:247-55 (1983) PMID:6857709
  Kishida M et al. Characterization of mucrotoxin A from the venom of Trimeresurus mucrosquamatus (the Chinese habu snake). Toxicon 23:637-45 (1985) PMID:3904081
